Ptpn11: innate immunity interactions
Curated in InnateDB. Organism: Mus musculus.

Ceacam1 interacts with Ptpn11 (physical association; Ceacam1 dna). anti bait coimmunoprecipitation, colonic adenocarcinoma cell line, PMID 9867848
Complex of 3 interactors (physical association). anti bait coimmunoprecipitation, PMID 7559603
Complex of 3 interactors (physical association). coimmunoprecipitation, pro-B cell, peripheral blood, PMID 11027663; anti bait coimmunoprecipitation, mast cell, bone marrow, PMID 12089510; affinity chromatography technology, PMID 20697350
Complex of 3 interactors (physical association). far western blotting, pro-B cell, peripheral blood, PMID 11812650
Complex of 4 interactors (physical association). anti bait coimmunoprecipitation, macrophage, PMID 20398663; anti bait coimmunoprecipitation, eosinophil, spleen, PMID 18316626
Complex of 4 interactors (physical association). anti tag coimmunoprecipitation, epithelial cell, embryonic kidney cell line, PMID 23374343
Gab1 interacts with Ptpn11 (physical association). anti bait coimmunoprecipitation, skeletal muscle myoblast, myoblast cell line, PMID 18577518; affinity chromatography technology, PMID 12808090; affinity chromatography technology, PMID 15273746
Ifngr2 interacts with Ptpn11 (physical association). coimmunoprecipitation, fibroblast, embryo, PMID 10022928
Ikbkb interacts with Ptpn11 (physical association). coimmunoprecipitation, macrophage, ascites, PMID 17954568
Il6st physically interacts with Ptpn11 (physical interaction). anti bait coimmunoprecipitation, PMID 7559603
Pik3r1 physically interacts with Ptpn11 (physical interaction). coimmunoprecipitation, pro-B cell, peripheral blood, PMID 10022833
Ptpn11 interacts with Btla (physical association). coimmunoprecipitation, T cell, hybridoma cell line, PMID 12796776; affinity chromatography technology, PMID 15568026
Ptpn11 interacts with Lilrb3 (physical association). coimmunoprecipitation, pro-B cell, peripheral blood, PMID 11812650; coimmunoprecipitation, PMID 15723811
Ptpn11 interacts with Pecam1 (physical association). anti bait coimmunoprecipitation, hemangioendothelioma cell, PMID 10801826
Ptpn11 interacts with Sirpa (physical association). anti bait coimmunoprecipitation, macrophage, ascites, PMID 18471880; affinity chromatography technology, PMID 15699129; affinity chromatography technology, PMID 18450421; affinity chromatography technology, PMID 11970986
Ptpn11 physically interacts with Gab2 (physical interaction). coimmunoprecipitation, pro-B cell, peripheral blood, PMID 11812650; unspecified method, PMID 11895767
Ptpn11 physically interacts with Sirpa (physical interaction). coimmunoprecipitation, macrophage, ascites, PMID 18233962
Ptpn11 physically interacts with Stat5a (physical interaction). affinity chromatography technology, lymphocyte, bone marrow cell line, PMID 12615921; coimmunoprecipitation, fibroblast, kidney, PMID 12615921
SIGLEC11 interacts with Ptpn11 (physical association). coimmunoprecipitation, macrophage, ascites, PMID 10887109; anti bait coimmunoprecipitation, macrophage, ascites, PMID 11986327
Tbk1 interacts with Ptpn11 (physical association). coimmunoprecipitation, macrophage, ascites, PMID 17954568